Organism: Mus musculus
Source: Phospho.ELM

Substrates and sites (1):
- Tek (TEK receptor tyrosine kinase): Y1100 LNRMLEERKTYVNTTLYEKFT; PMID 10521483, 11865050

Kinase or kinase group: TIE2 (TEK receptor tyrosine kinase)
